YPL108W (SGD:S000006029)
Organism: Saccharomyces cerevisiae S288C
Type: Gene Ontology causal activity model

Annotated activities:
- YPL108W has no recorded biological process [GO_REF:0000015]
- YPL108W has no recorded molecular function [GO_REF:0000015]
Other statements:
- YPL108W (located in cytoplasm) [PMID 14562095]